A biosynthetic gene cluster
Organism: Streptomyces atratus Gö66 (NCBI taxon 1893)
Biosynthetic class: terpene, Diterpene (precursor GGPP; prenyltransferases C5746_38865; synthases or cyclases C5746_38850, C5746_38860)
Locus: CP027306.1, positions 8651281-8660460. Evidence linking the locus to the compound: Heterologous expression [doi:10.1021/acs.jnatprod.4c00225]
Annotation: completeness complete, quality questionable.

Annotated genes
- atrD (AXE81905.1): terpene cyclase
- atrB (AXE81907.1): prenyltransferase
- atrA (AXE81908.1): geranylgeranyl diphosphate synthase
- atrC (AXE81906.1): Cytochrome P450
- atrE (AXE81909.1): Cytochrome P450
- orf9 (AXE83269.1): ATP-binding protein
- orf10 (AXE81910.1): DUF742 domain-containing protein
- orf11 (AXE81911.1): hypothetical protein
- orf11 (AXE81912.1): ATP-binding protein

References: doi:10.1021/acs.jnatprod.4c00225

This cluster makes  labdanmycin A, atralabdan A, atralabdan B, atralabdan C (MIBiG BGC0003345).

Compounds
-  labdanmycin A: C20H30O2, 302.2246 Da; SMILES CC1(CCC[C@]2([C@]1(C[C@@H](C([C@]2(C/C=C(C=C)\C)[H])=C)O)[H])C([H])=O)C; structure evidence: Mass spectrometry [doi:10.1021/acs.jnatprod.4c00225]
- atralabdan A: C20H30O2, 302.2246 Da; SMILES CC1(CCC[C@]23[C@]1(C[C@@H]4O[C@H]2[C@](C(O)(C=C)C)([H])C[C@@]3([H])C4=C)[H])C; bioactivity: Antiviral (tested, not observed); structure evidence: Mass spectrometry [doi:10.1021/acs.jnatprod.4c00225]
- atralabdan B: C20H30O2, 302.2246 Da; SMILES CC1(CCC[C@]23[C@]1(C[C@@H]4O[C@H]2[C@]([C@@](O)(C=C)C)([H])C[C@@]3([H])C4=C)[H])C; bioactivity: Antiviral (tested, not observed); structure evidence: Mass spectrometry [doi:10.1021/acs.jnatprod.4c00225]
- atralabdan C: C20H30O2, 302.2246 Da; SMILES CC1(CCC[C@]23[C@]1(C[C@@H]4O[C@H]2[C@@]([C@](O)(C=C)C)([H])C[C@@]3([H])C4=C)[H])C; bioactivity: Antiviral (tested, not observed); structure evidence: Mass spectrometry [doi:10.1021/acs.jnatprod.4c00225]